2-tert-butylhydroquinone
Danio rerio, Comparative Toxicogenomics Database, MeSH C018855

2-tert-butylhydroquinone results in increased expression of mRNA:
- a2m2c, dst, ntmt2, opn1mw1, ppp1r3c2a, snx16, txnipb, znf1179 (PMID 37075880)
- ahsa1b, dnaja, gstp1.2, hsp70.3, hsp70l, prdx1 (PMID 17961207)
- blvrb, hmox1a, hmox1b (PMID 27671773)
- txna (PMID 31310794)

2-tert-butylhydroquinone results in decreased expression of mRNA:
- actc1a, c3a.4, cga, opn1mw3, ponzr3, sbk3 (PMID 37075880)

Interactions in context:
- 2-tert-butylhydroquinone binds to and results in increased activity of ESR1 protein (PMID 33049310)
- 2-tert-butylhydroquinone binds to and results in increased activity of ESR2A protein (PMID 33049310)
- 2-tert-butylhydroquinone binds to and results in increased activity of ESR2B protein (PMID 33049310)
- [2-tert-butylhydroquinone co-treated with tert-Butylhydroperoxide] results in increased expression of GSR mRNA (PMID 31470549)
- NFE2L2A protein affects the reaction [2-tert-butylhydroquinone results in increased expression of GSTP1 mRNA] (PMID 31858786)
- NFE2L2A protein affects the reaction [2-tert-butylhydroquinone results in increased expression of HMOX1A mRNA] (PMID 31858786)
- NFE2L2A promotes the reaction [2-tert-butylhydroquinone results in decreased expression of SBK3 mRNA] (PMID 37075880)
- NFE2L2A protein affects the reaction [2-tert-butylhydroquinone results in increased expression of PRDX1 mRNA] (PMID 31858786)
- 2-tert-butylhydroquinone binds to and results in increased activity of THRAA protein (PMID 33049310)

Effects on cell and tissue processes:
- 2-tert-butylhydroquinone results in increased apoptotic process, in Embryo, Nonmammalian (PMID 32909836)
- 2-tert-butylhydroquinone results in increased DNA modification, in Embryo, Nonmammalian (PMID 32909836)
- [2-tert-butylhydroquinone results in increased DNA modification] which results in increased abundance of 8-Hydroxy-2'-Deoxyguanosine, in Embryo, Nonmammalian (PMID 32909836)
- 2-tert-butylhydroquinone affects embryo development, in Heart (PMID 32909836)
- 2-tert-butylhydroquinone affects embryo development, in Tail (PMID 32909836)
- 2-tert-butylhydroquinone affects embryo development, in Head (PMID 32909836)
- [tert-Butylhydroperoxide co-treated with 2-tert-butylhydroquinone] affects embryo development, in Embryo, Nonmammalian (PMID 31470549)
- [[tert-Butylhydroperoxide co-treated with 2-tert-butylhydroquinone] affects embryo development] which affects fin development, in Embryo, Nonmammalian, Animal Fins (PMID 31470549)
- 2-tert-butylhydroquinone affects hatching, in Embryo, Nonmammalian (PMID 32909836)
- 2-tert-butylhydroquinone promotes the reaction [Selenomethionine affects hatching], in Embryo, Nonmammalian (PMID 31470549)
- 2-tert-butylhydroquinone promotes the reaction [tert-Butylhydroperoxide affects hatching], in Embryo, Nonmammalian (PMID 31470549)
- 2-tert-butylhydroquinone results in increased necrotic cell death, in Embryo, Nonmammalian, Brain (PMID 32909836)
- NFE2L2A promotes the reaction [2-tert-butylhydroquinone affects pancreas development], in Pancreas (PMID 37075880)
